Curated chemical-gene interactions, Comparative Toxicogenomics Database
Organism: organism not stated

The compound results in decreased expression of mRNA:
- HSP90B1, HSPA5 (PMID 21526763)

Compound: versipelostatin (MeSH C490154)
